Protein: Il13ra1 (interleukin 13 receptor, alpha 1)
Species: Mus musculus
Database: PhosphoSitePlus regulatory sites
Protein type: Membrane protein, integral; Receptor, cytokine
UniProt: O09030

Modified sites with a known effect (1):
- Y402 phosphorylation: HWKKYDIyEKQSKEE | function: molecular association, regulation | protein binding: STAT3 (induced) | note: Ligand-induced phosphorylation of IL13R slightly increases its association with STAT3;  results in tyrosine phosphorylation of STAT3. | PMID 10409622
